# Salivary gland cancer
KEGG disease H01508
Category: Cancer

Salivary gland carcinomas are rare tumours representing about 0.5% of all malignancies and less than 5 % of all head and neck cancers. These are a heterogeneous group of tumors that include 24 histologically distinct tumor types. Mucoepidermoid carcinoma (MEC) is the most common malignant salivary gland tumor in adults and children. The most common genetic alteration in MECs is a unique translocation t(11;19)(q21;p13) producing the MECT1-MAML2 fusion protein. This fusion transcript can activate transcription of targets in the Notch pathway. Epidermal growth factor receptor (EGFR) and human epidermal growth factor receptor 2 (HER2) overexpression is present in a minority of MECs and is associated with higher rate of metastasis and worse overall survival. Recent studies have evaluated the epidermal growth factor receptor family including EGFR and HER2 as potential therapeutic targets.

[Genes]
  CRTC1-MAML2 (translocation) (CREB regulated transcription coactivator 1; mastermind like transcriptional coactivator 2)
  MYB-NF1B (translocation) (MYB proto-oncogene, transcription factor)
  ETV6-NTRK3 (translocation) (neurotrophic receptor tyrosine kinase 3)
  EGFR (overexpression) (epidermal growth factor receptor)
  HER2 (overexpression) (erb-b2 receptor tyrosine kinase 2)
  CDKN2A (deletion) (cyclin dependent kinase inhibitor 2A)

[Pathways]
  Notch signaling pathway (hsa04330)

[Parent group]
  Head and neck cancer
  Solid tumor

[Classification]
  Human diseases > Cancers > Head and neck cancers
  Human diseases in ICD-11 classification > 02 Neoplasms > Malignant neoplasms, except of lymphoid, haematopoietic, central nervous system or related tissues > Malignant neoplasms, stated or presumed to be primary, of specified sites, except of lymphoid, haematopoietic, central nervous system or related tissues > Malignant neoplasms of lip, oral cavity or pharynx > 2B68  Malignant neoplasms of submandibular or sublingual glands

[Comment]
  ICD-O-3: 8430/3 mucoepidermoid carcinoma (MEC)
  ICD-O-3: 8550/3 acinic cell carcinoma
  ICD-O-3: 8200/3 adenoid cystic carcinoma
  ICD-O-3: 8140/3 adenocarcinoma not otherwise specified (NOS)
  ICD-O-3: 8525/3 polynorphous low grade adenocarcinoma
  ICD-O-3: 8940/0 pleomorphic adenoma
  ICD-O-3: 8500/3 salivary duct carcinoma
  ICD-O-3: 8070/3 squamous cell carcinoma

[Cross-references]
  ICD-11: 2B68
  ICD-10: C08.9
  MeSH: D012468

[References]
  Ettl T et al. Salivary gland carcinomas. Oral Maxillofac Surg 16:267-83 (2012) PMID:22842859 [description, gene, marker, drug, tumor type]
  Yin LX and Ha PK. Genetic alterations in salivary gland cancers. Cancer 122:1822-31 (2016) PMID:26928905 [description, gene, tumor type]
  Stenman G. Fusion oncogenes in salivary gland tumors: molecular and clinical consequences. Head Neck Pathol 7 Suppl 1:S12-9 (2013) doi:10.1007/s12105-013-0462-z
  Goyal G et al. Salivary Gland Cancers: Biology and Systemic Therapy. Oncology (Williston Park) 29:773-80 (2015) PMID:26470903 [gene, marker, tumor type]
  Adelstein DJ et al. Biology and management of salivary gland cancers. Semin Radiat Oncol 22:245-53 (2012) PMID:22687949 [description, marker, drug, tumor type]
  Guzzo M et al. Major and minor salivary gland tumors. Crit Rev Oncol Hematol 74:134-48 (2010) PMID:19939701 [marker, drug, tumor type]
